MNXR194150: reaction in the MetaNetX namespace

Reaction: [thioredoxin]-dithiol (MNXM1090213) + tert-butyl hydroperoxide (MNXM9135) = [thioredoxin]-disulfide (MNXM1090214) + tert-butanol (MNXM22008) + H2O (WATER)
Not balanced or not checked.

The same reaction in each source database:
- Rhea 63840: tert-butyl hydroperoxide + [thioredoxin]-dithiol = tert-butanol + [thioredoxin]-disulfide + H2O
